MNXR194813: (S)-hydroxynitrile lyase

Reaction: cyanide + 3-methylbenzaldehyde = (2S)-Hydroxy-(3-methylphenyl)acetonitrile
Not balanced or not checked.
Compounds:
- cyanide (MNXM1107738; chebi:17514), CN, charge -1, SMILES [C-]#N
- 3-methylbenzaldehyde (MNXM4040; chebi:28476), C8H8O, charge 0, SMILES CC1=CC(C=O)=CC=C1
- (2S)-Hydroxy-(3-methylphenyl)acetonitrile (MNXM1137211; sabiorkM:31459)
EC numbers: 4.1.2.47 ((S)-hydroxynitrile lyase)

The same reaction in each source database:
- SABIO-RK 15353: Cyanide + 3-Methylbenzaldehyde = (2S)-Hydroxy-(3-methylphenyl)acetonitrile
